PTK2B (Homo sapiens): relations recorded in Comparative Toxicogenomics Database
This database curates links between chemicals and genes. Its gene-to-gene pairs are inferred by rule, often only because both genes are linked to the same chemical, so the cited papers may not show a direct effect.

PTK2B changes the state of AKT1 [PMID 13678960, 15996891, 16168102, 16303314].
PTK2B controls expression of HMOX1 [PMID 26385185].
PTK2B has its expression controlled by CXCL12 [PMID 17656649].
PTK2B has its state changed by F2; IGF1 [PMID 16236484]; NR3C1 [PMID 18515658]; PLD2 [PMID 16236484]; S100A4.
PTK2B is affected by (S)-colchicine [PMID 11478917]; 4,4'-sulfonyldiphenol [PMID 31601247]; 7,9-dihydro-1H-purine-2,6,8(3H)-trione [PMID 29960001]; 7-ketocholesterol [PMID 15955068]; Aflatoxin B2 alpha [PMID 30157460]; Arsenic [PMID 25304211]; Arsenic Trioxide [PMID 28786057]; CGP 52608 [PMID 28238834]; Ca ++ [PMID 12719447, 16199135, 16236484, 16452634]; Malonoben [PMID 16948116]; Manganese [PMID 17175027]; N(alpha)-methyl-L-tryptophan [PMID 31054353]; N-Nitrosopyrrolidine [PMID 32234424]; Vanadium [PMID 19000753]; Vincristine [PMID 11478917]; Zinc deficiency [PMID 22171008]; acrylamide [PMID 11478917]; aflatoxin B1 [PMID 27153756, 30157460]; all-trans-retinoic acid [PMID 15498508, 15894607, 16140955, 17656649, 33167477]; apigenin [PMID 29960001]; asbestos [PMID 22076105]; azoxystrobin [PMID 33512557]; benzo[a]pyrene [PMID 27901495, 30157460, 32234424]; benzo[e]pyrene [PMID 30157460]; bisphenol A [PMID 31601247].
PTK2B is affected by butanal [PMID 26079696]; chromium(6+) [PMID 27793765]; dexamethasone [PMID 12782123, 25047013]; dicrotophos [PMID 28302478]; doxorubicin [PMID 29803840]; ethanol [PMID 18182400]; fenpyroximate [PMID 33512557]; hydralazine [PMID 17183730]; lead(0) [PMID 19921347]; manganese(II) chloride [PMID 17175027]; methapyrilene [PMID 30157460]; niclosamide [PMID 36318118]; ozone [PMID 35430440]; paracetamol [PMID 22230336]; paraoxon [PMID 24413757]; perfluorooctanoic acid [PMID 37738295]; picoxystrobin [PMID 33512557]; pinostrobin [PMID 37777166]; ponatinib [PMID 19878872]; quercitrin [PMID 25193878]; rigosertib [PMID 25472472]; rotenone [PMID 33512557]; silicon dioxide [PMID 23623845]; sodium arsenite [PMID 18182400]; sulforaphane [PMID 31838189].
PTK2B is affected by sunitinib [PMID 31533062]; tamibarotene [PMID 15498508]; tamoxifen [PMID 15590111]; urethane [PMID 28818685]; valproic acid [PMID 17183730].
PTK2B is in a complex with PDGFRA; RORA.